KT 5720
Mus musculus, Comparative Toxicogenomics Database, MeSH C057416

Interactions in context:
- KT 5720 inhibits the reaction [Capsaicin results in increased expression of ABCA1 protein] (PMID 21908651)
- KT 5720 inhibits the reaction [Cilostazol inhibits the reaction [APP protein results in decreased expression of and results in decreased activity of SIRT1 protein]] (PMID 24254769)
- KT 5720 inhibits the reaction [7,8-Dihydro-7,8-dihydroxybenzo(a)pyrene 9,10-oxide results in increased cleavage of CASP3 protein] (PMID 32115946)
- KT 5720 inhibits the reaction [Isoproterenol results in increased expression of CIDEC protein] (PMID 21097823)
- KT 5720 inhibits the reaction [Cilostazol results in increased phosphorylation of CSNK2A1 protein] (PMID 24254769)
- KT 5720 inhibits the reaction [Cilostazol affects the expression of EP300 protein] (PMID 24254769)
- Dinoprostone inhibits the reaction [KT 5720 promotes the reaction [Lipopolysaccharides results in increased activity of HMOX1 protein]] (PMID 24003391)
- KT 5720 inhibits the reaction [Dinoprostone inhibits the reaction [Lipopolysaccharides results in increased expression of HMOX1 protein]] (PMID 24003391)
- KT 5720 promotes the reaction [Lipopolysaccharides results in increased activity of HMOX1 protein] (PMID 24003391)
- KT 5720 promotes the reaction [Lipopolysaccharides results in increased expression of HMOX1 protein] (PMID 24003391)
- KT 5720 inhibits the reaction [Capsaicin results in decreased expression of LRP1 protein] (PMID 21908651)
- KT 5720 affects the reaction [Lipopolysaccharides results in increased expression of PTGS2 protein] (PMID 24003391)
- [KT 5720 co-treated with Dinoprostone] inhibits the reaction [Lipopolysaccharides results in increased expression of PTGS2 protein] (PMID 24003391)
- KT 5720 inhibits the reaction [Cilostazol results in increased phosphorylation of SIRT1 protein] (PMID 24254769)

Effects on cell and tissue processes:
- KT 5720 inhibits the reaction [Exenatide inhibits the reaction [Dexamethasone results in increased cell death]], in Pancreas, Cells, Cultured (PMID 16644695)
- KT 5720 inhibits the reaction [Exenatide inhibits the reaction [Dexamethasone results in increased cell death]], in Pancreas, Cell Line (PMID 16644695)
- [KT 5720 co-treated with Levodopa] results in increased P-type sodium:potassium-exchanging transporter activity, in Brain, Synaptosomes (PMID 36104498)
- [KT 5720 co-treated with Serotonin] results in increased P-type sodium:potassium-exchanging transporter activity, in Brain, Synaptosomes (PMID 36104498)
